Pathway: D-alanine degradation
Organism: Klebsiella variicola (strain 342) (Klebsiella pneumoniae)

Class: Amino-acid degradation

Sub-pathway: NH(3) and pyruvate from D-alanine
Step 1 of 1: D-amino acid dehydrogenase, gene dadA (KPK_1985), UniProt B5XQ81, EC 1.4.99.-
  a D-alpha-amino acid + A + H2O = a 2-oxocarboxylate + AH2 + NH4(+) [RHEA:18125]
  Cofactors: FAD
  Function: Oxidative deamination of D-amino acids.
